MNXR206234: reaction in the MetaNetX namespace

Reaction: 1-Eicosadienoylglycerophosphocholine (Delta 11,14) (MNXM1560702) [side 1] = 1-Eicosadienoylglycerophosphocholine (Delta 11,14) (MNXM1560702) [side 2]
Mass and charge balanced. Transport between compartments.
Compounds:
- 1-Eicosadienoylglycerophosphocholine (Delta 11,14) (MNXM1560702; vmhM:pcholeic_hs), C28H55NO7P, charge 1, SMILES CCCCCC=CCC=CCCCCCCCCCC(=O)OCC(O)COP(=O)(O)OCC[N+](C)(C)C

The same reaction in each source database:
- VMH PCHOLEIC_HSt1e: 1-Eicosadienoylglycerophosphocholine (Delta 11,14) [extracellular] => 1-Eicosadienoylglycerophosphocholine (Delta 11,14) [cytosol]
